Organism: Homo sapiens

Regulation collected from pathway and interaction resources:
SREBF2 (Sterol regulatory element-binding protein 2) induces transcription of [this gene product] [HTRI, HTRIdb, DoRothEA confidence D; PMID 16697011]
Small molecules without a cited paper, each acts on [this gene product]: 31703 [CancerDrugsDB]
Binding partners, no direction known: LRPAP1 [HINT, HPRD; PMID 11384978, 33961781]

Intercellular roles and location: cell surface, intracellular, plasma membrane transmembrane, receptor, secreted, transmembrane

Target: LRP1B
Identifier: Q9NZR2
Protein name: Low-density lipoprotein receptor-related protein 1B